KCNC2: pathway-derived functional interactions
Reactome functional interaction network. Organism: Homo sapiens.

KCNC2 is acted on by [activation] PRKACA, PRKACB, PRKACG.
KCNC2 is functionally linked, without direction, to [same complex] KCNAB1, KCNAB2, KCNAB3.